Relations of Homo sapiens SLC25A30-AS1 in Comparative Toxicogenomics Database, through Pathway Commons

SLC25A30-AS1 is affected by gold molecular entity [PMID 34973136]; herbicide [PMID 28711546]; sodium arsenite [PMID 29301061].